Complex: CREBBP-EP300-HDAC1-SP1-SP3 complex
Species: Homo sapiens
Database: CORUM
Functions: DNA-templated transcription
Cell line: SAOS-2 cells
Purification: coimmunoprecipitation
Reference: PMID 16734381

Subunits (5):
- CREBBP (CREB binding lysine acetyltransferase): CREB-binding protein
- EP300 (EP300 lysine acetyltransferase): Histone acetyltransferase p300
- HDAC1 (histone deacetylase 1): Histone deacetylase 1
- SP1 (Sp1 transcription factor): Transcription factor Sp1
- SP3 (Sp3 transcription factor): Transcription factor Sp3
